Text mining of the figure suggests these Homo sapiens genes: IRF7, ACE2, IFNAR2, FURIN, TMPRSS2, IFNAR1, FOXP3
Text mining of the figure suggests these Mus musculus genes: Irf7, Ifna, Rictor, Mtor, Ace2, Ifnar2, Furin, Tmprss2, Ifnar1, Foxp3

Caption: SARS-CoV-2 binds to ACE2 receptors on the respiratory epithelium and infiltrating macrophages, leads to activation of the inducible transcription factor, NF-κB. Subsequently, it induces “cytokine storm” and eventually provokes ARDS. Labile iron in the cell that promotes MAS is characterized by cytokine storm and contributes to the formation of ROS. In PI3K-Akt-mTOR pathway nuclear translocation of IRF7 leads to transcriptional activation of type I interferon (IFN) genes. The key component of mTORC2, Rictor regulates IFN-α production. The produced IFN-α binds to IFN-α receptors (IFNAR1-IFNAR2) and provides immune protection against SARS-CoV-2. Zn, Cu and Se target multiple pathways to hamper the functional and structural consequences of inflammatory response caused by SARS-CoV-2 and inactivates the viral genomes of SARS-CoV-2 and exhibits irreversible effects on virus morphology. Thus, envelope disintegration and dispersal of spike protein occurs. Zinc and Se on the one hand suppress the life cycle of SARS-CoV-2 by inhibiting Mpro and PLpro of SARS-CoV-2, on the other hand strengthen the immune defense and counteract to the complications of SARS-CoV-2 infection (Abbreviations. ACE2: the cell receptor angiotensin-converting enzyme II; AKT: protein kinase B; AngII: angiotensin II; ARDS: acute respiratory distress syndrome; AT1R: angiotensin II receptor type 1; CHOP: CCAAT/enhancer-binding protein (C/EBP)-homologous protein; CoVS1: SARS-CoV-2 Spike protein; Cu: copper; ER: endoplasmic reticulum; Fe: iron; FoxP3: the transcription factor forkhead box P3; HAT: CD25 + hyperactivated T-cells; IFNAR: IFN α receptor; IFNα: (type-1 interferon) interferon alpha; IKKβ: IκB kinase β; IL-6: interleukin-6; IRE1: inositol-requiring enzyme 1; IRF7: interferon regulatory factor 7; ISG: interferon-stimulated gene; JAK: janus kinase; JNK: c-Jun N-terminal kinase; KLF: Krüppel-like transcription factor; MAPK: p38-mitogen-activated protein kinases; MAS: macrophage activation syndrome; Mpro: a key enzyme of SARS-CoV-2 and has a pivotal role in mediating viral replication and transcription; mTORC1: mammalian target of rapamycin complex 1; mTORC2: mammalian target of rapamycin complex 2; NFκB: nuclear factor-κB; NOX: nicotinamide adenine dinucleotide phosphate (NADPH) oxidase; p: phosphorylation; PERK: protein kinase r-like endoplasmic reticulum kinase; PI3K: phosphoinositide 3-kinase; PLpro: papain-like protease of SARS-CoV-2; RdRp: RNA dependent RNA polymerase; Rictor: The rictor-mTOR complex directly phosphorylated AKT; ROS: reactive oxygen species; S6K1: s6 kinase 1; Se: selenium; STAT: signal transducers and activators of transcription; TMPRSS2: the serine protease of SARS-CoV receptor ACE2 in S protein priming for entry to target cell; UPR: unfolded protein response; Zn: zinc).
Paper: Can iron, zinc, copper and selenium status be a prognostic determinant in COVID-19 patients?. Ayse Basak Engin, et al. Environ Toxicol Pharmacol. 2022 Jul 23 ;95:103937-103937. PMC9307469, F1
Pathway figure: Can iron, zinc, copper and selenium status be a prognostic determinant in COVID-19 patients?
